A human disease entry

Genes
  (KFS1) GDF6 (growth differentiation factor 6)
  (KFS2) MEOX1 (mesenchyme homeobox 1)
  (KFS3) GDF3 (growth differentiation factor 3)
  (KFS4) MYO18B (myosin XVIIIB)

Pathways
  Cytokine-cytokine receptor interaction (hsa04060)
  Hippo signaling pathway (hsa04390)
  TGF-beta signaling pathway (hsa04350)

Name of this disease: Klippel-Feil syndrome
KEGG disease H00852
Category: Congenital malformation

Klippel-Feil syndrome (KFS) is a rare disorder characterized by congenital fusion of two or more cervical vertebrae. Scoliosis, mirror movements, otolaryngological, kidney, ocular, cranial, limb, and/or digit anomalies are often associated. It has been reported that KFS is caused by mutations in the GDF6 or GDF3 genes in an autosomal dominant manner. KFS is also inherited in an autosomal recessive manner. Recently, involved genes (MEOX1 and MYO18B) have been identified.

Classification
  Human diseases in ICD-11 classification > 20 Developmental anomalies > Structural developmental anomalies primarily affecting one body system > Structural developmental anomalies of the skeleton > LB73  Structural developmental anomalies of spine or bony thorax

Cross-references
  ICD-11: LB73.20
  MeSH: D007714
  OMIM: 118100 214300 613702 616549

References
  Smith BA and Griffin C. Klippel-Feil syndrome. Ann Emerg Med 21:876-9 (1992) PMID:1610048
  Farid IS et al. Multiple anesthetic challenges in a patient with Klippel-Feil Syndrome undergoing cardiac surgery. J Cardiothorac Vasc Anesth 17:502-5 (2003) doi:10.1016/S1053-0770(03)00159-9
  Tassabehji M et al. Mutations in GDF6 are associated with vertebral segmentation defects in Klippel-Feil syndrome. Hum Mutat 29:1017-27 (2008) doi:10.1002/humu.20741
  Ye M et al. Mutation of the bone morphogenetic protein GDF3 causes ocular and skeletal anomalies. Hum Mol Genet 19:287-98 (2010) doi:10.1093/hmg/ddp496
  Bayrakli F et al. Mutation in MEOX1 gene causes a recessive Klippel-Feil syndrome subtype. BMC Genet 14:95 (2013) doi:10.1186/1471-2156-14-95
  Alazami AM et al. A novel syndrome of Klippel-Feil anomaly, myopathy, and characteristic facies is linked to a null mutation in MYO18B. J Med Genet 52:400-4 (2015) doi:10.1136/jmedgenet-2014-102964
